Organism: Homo sapiens

Regulation collected from pathway and interaction resources:
- AR (Androgen receptor) regulates transcription of [this gene product] [HTRIdb; PMID 20610535]
- ESR1 (Estrogen receptor) regulates transcription of [this gene product] [HTRIdb; PMID 18414489]
- FOXP3 (Forkhead box protein P3) regulates transcription of [this gene product] [HTRIdb; PMID 20554955]
- Binding partners, no direction known: AP1G1 [HPRD, LMPID; PMID 15775984, 19965873]

Intercellular roles and location: intracellular

Target: AP1AR
Identifier: Q63HQ0
Protein name: AP-1 complex-associated regulatory protein